A drug group

## Class
- Antineoplastic
- DG02018  Antimetabolite
- DG01958  Nucleic acid derivative, antineoplastic
- DG01439  Arabinofuranosyl type antineoplastic

Name of this drug group: Gemcitabine
KEGG drug group DG00688

## Members
- D02368  Gemcitabine (USAN/INN)
- D01155  Gemcitabine hydrochloride (JAN/USP)  <JP/US>
- D10222  Gemcitabine elaidate (USAN/INN)

## Comment
- ATC code: L01BC05
